Optimized pathway of engineered E
Systematically Engineering for Efficient Production of 3‐Methyl‐1‐Butanol in Escherichia coli
. Nanfei Geng, et al. Adv Sci (Weinh). 2026 Apr;13(21). PMC13073303, F1

Schematic diagram of the optimized pathway of engineered E. coli for high production of 3‐MB. The gene alss encodes acetolactate synthase, ilvC (ilvCBT ) encodes ketoacid reductoisomerase (mutant), ilvD (ilvDA268D ) encodes dihydroxyacid dehydrogenase (mutant), kivD encodes ketoacid decarboxylase, adhB encodes alcohol dehydrogenase, leuA (leuAGT ) encodes 2‐isopropyl malate synthase (mutant), leuB encodes 3(β)‐isopropyl malate dehydrogenase, leuC encodes isopropyl malate isomerase, and leuD encodes 2‐isopropyl malate synthase
